MNXR122547: alliin lyase

Reaction: ethylsulfenate (MNXM17599) + 2-aminoprop-2-enoate (MNXM734499) = ethiin (MNXM727031)
Mass and charge balanced.
Compounds:
- ethylsulfenate (MNXM17599; metacycM:CPD-9311), C2H6OS, charge 0, SMILES CCSO
- 2-aminoprop-2-enoate (MNXM734499; chebi:76565), C3H5NO2, charge 0, SMILES C=C([NH3+])C(=O)[O-]
- ethiin (MNXM727031; metacycM:CPD-9280), C5H11NO3S, charge 0, SMILES CCS(=O)C[C@H]([NH3+])C(=O)[O-]
EC numbers: 4.4.1.4 (alliin lyase)

The same reaction in each source database:
- MetaCyc RXN-8916: ethiin => ethylsulfenate + 2-aminoprop-2-enoate
- ModelSEED rxn42541: 3-(ethylsulfinyl)-L-alanine = Dehydroalanine + ethylsulfenate
